MNXR148338: 2,3-dehydroacyl-CoA:2-acylglycerol O-acyltransferase

Reaction: CoA (MNXM727276) + 1,2-Diacyl-sn-glycerol (MNXM738570) = 1-Acylglycerol (MNXM733607) + 2,3-Dehydroacyl-CoA (MNXM741124)
Not balanced or not checked.
EC numbers: 2.3.1.22 (2-acylglycerol O-acyltransferase)

The same reaction in each source database:
- KEGG R03756 (2,3-dehydroacyl-CoA:2-acylglycerol O-acyltransferase): 2,3-Dehydroacyl-CoA + 1-Acylglycerol <=> CoA + 1,2-Diacyl-sn-glycerol
